# 7-epi-ent-Eudesmane-5,11-diol
KEGG compound C22043

Reactions:
  trans,trans-Farnesyl diphosphate + 2 H2O <=> 7-epi-ent-Eudesmane-5,11-diol + Diphosphate (R12259, EC 4.2.3.197)
